OGDHL (Homo sapiens): relations recorded in Recon X
These relations were computed from reaction records, so a cited paper may support only one of the underlying steps.

OGDHL catalyses a step that follows the step catalysed by ABCA1 [PMID 200, 3298976, 4074362, 10574970, 14770309, 14770310 and 1 more]; ACE2 [PMID 3298976, 4074362, 10969042, 11384769, 11815627]; BCKDHB [PMID 3298976, 4074362]; GOT1 [PMID 3298976, 4074362]; HACD1 [PMID 3298976, 4074362, 8602861, 8661012, 10395894, 10721716 and 1 more]; HACD2 [PMID 3298976, 4074362, 8602861, 8661012, 10395894, 10721716 and 1 more]; PAICS [PMID 4084560]; PCBD1 [PMID 3298976, 4074362, 10727395]; PDHA1 [PMID 3298976, 4074362, 7317032]; PDHA2 [PMID 3298976, 4074362, 7317032]; PDHB [PMID 3298976, 4074362, 7317032]; QDPR [PMID 3298976, 4074362, 10727395]; SLC16A10 [PMID 3298976, 4074362, 11827462, 14624363, 15659399]; SLC38A1 [PMID 1348489, 3298976, 4074362, 7534987, 8954799, 10747860 and 9 more]; SLC38A2 [PMID 1348489, 3298976, 4074362, 7534987, 8954799, 10747860 and 9 more]; SLC38A4 [PMID 1348489, 3298976, 4074362, 7534987, 8954799, 10747860 and 9 more]; SLC3A2 [PMID 200, 3298976, 4074362, 10574970, 11546643, 14770309 and 2 more]; SLC43A2 [PMID 3298976, 4074362, 11827462, 14624363, 15659399]; SLC6A14 [PMID 1348489, 3298976, 4074362, 7534987, 8954799, 10747860 and 12 more]; SLC7A1 [PMID 1348489, 3298976, 4074362, 7534987, 8954799, 10747860 and 9 more]; SLC7A2 [PMID 1348489, 3298976, 4074362, 7534987, 8954799, 10747860 and 9 more]; SLC7A3 [PMID 1348489, 3298976, 4074362, 7534987, 8954799, 10747860 and 9 more]; SLC7A6 [PMID 3298976, 4074362, 11546643, 14770309, 14770310, 18195088]; SLC7A7 [PMID 3298976, 4074362, 11546643, 18195088]; SLC7A8 [PMID 200, 3298976, 4074362, 10574970, 14770309, 14770310 and 1 more].
OGDHL catalyses a step that follows the step catalysed by SPR [PMID 3298976, 4074362, 10727395]; TMEM91 [PMID 3298976, 4074362].
OGDHL catalyses a step that precedes the step catalysed by ABCA1 [PMID 200, 3298976, 4074362, 10574970, 14770309, 14770310 and 1 more]; ACE2 [PMID 3298976, 4074362, 10969042, 11384769, 11815627]; BCKDHB [PMID 3298976, 4074362]; GOT1 [PMID 3298976, 4074362]; PAH [PMID 3298976, 4074362, 9450897, 10727395]; PAICS [PMID 4084560]; PDHA1 [PMID 3298976, 4074362, 7317032]; PDHA2 [PMID 3298976, 4074362, 7317032]; PDHB [PMID 3298976, 4074362, 7317032]; QDPR [PMID 3298976, 4074362, 10727395]; SLC16A10 [PMID 3298976, 4074362, 11827462, 14624363, 15659399]; SLC3A2 [PMID 200, 3298976, 4074362, 10574970, 14770309, 14770310 and 1 more]; SLC43A2 [PMID 3298976, 4074362, 11827462, 14624363, 15659399]; SLC7A5 [PMID 3298976, 4074362, 14770309, 14770310]; SLC7A6 [PMID 3298976, 4074362, 14770309, 14770310]; SLC7A8 [PMID 200, 3298976, 4074362, 10574970, 14770309, 14770310 and 1 more]; TMEM91 [PMID 3298976, 4074362]; TPH1 [PMID 3298976, 4074362, 10727395, 12379098]; TPH2 [PMID 3298976, 4074362, 10727395, 12379098]; TYR [PMID 3298976, 4074362, 5294951].
OGDHL controls consumption of 2-formamido-N(1)-(5-O-phosphonato-D-ribosyl)acetamidine [PMID 4084560]; 5,6,7,8-tetrahydrobiopterin [PMID 3298976, 4074362]; 5-amino-1-(5-phosphonato-D-ribosyl)imidazol-3-ium [PMID 4084560]; 6,7-dihydrobiopterin [PMID 3298976, 4074362]; L-phenylalanine [PMID 3298976, 4074362]; L-tyrosine [PMID 3298976, 4074362]; dTDP(3-) [PMID 1320895, 6097526, 6297538]; dTTP(4-) [PMID 1320895, 6097526, 6297538].
OGDHL controls production of 2-formamido-N(1)-(5-O-phosphonato-D-ribosyl)acetamidine [PMID 4084560]; 5,6,7,8-tetrahydrobiopterin [PMID 3298976, 4074362]; 5-amino-1-(5-phosphonato-D-ribosyl)imidazol-3-ium [PMID 4084560]; 6,7-dihydrobiopterin [PMID 3298976, 4074362]; L-phenylalanine [PMID 3298976, 4074362]; L-tyrosine [PMID 3298976, 4074362]; dTDP(3-) [PMID 1320895, 6097526, 6297538]; dTTP(4-) [PMID 1320895, 6097526, 6297538].